# Biosynthesis of nucleotide sugars (part 3 of 3)
KEGG reference pathway map01250

CMP-KDN biosynthesis, Man-6P => CMP-KDN (module M00954):
(3) 3-Deoxy-D-glycero-D-galacto-non-2-ulopyranosonate => CMP-3-deoxy-D-glycero-D-galacto-non-2-ulopyranosonate. Reaction R11441: CTP + 3-Deoxy-D-glycero-D-galacto-non-2-ulopyranosonate <=> Diphosphate + CMP-3-deoxy-D-glycero-D-galacto-non-2-ulopyranosonate [EC 2.7.7.92]. Catalysed by N-acylneuraminate/3-deoxy-D-glycero-D-galacto-nononate cytidylyltransferase (CMAS, K21749); 3-deoxy-D-glycero-D-galacto-nononate cytidylyltransferase (K21750).

UDP-yelosamine biosynthesis, UDP-GlcNAc => UDP-yelosamine (module M01033):
(1) UDP-N-acetyl-alpha-D-glucosamine => UDP-2-acetamido-4-dehydro-2,6-dideoxyglucose. Reaction R10266 (pglF, wbpM, elg1, pdeG), as in step 1 of module M01012.
(2) UDP-2-acetamido-4-dehydro-2,6-dideoxyglucose => UDP-2-acetamido-4-amino-2,4,6-trideoxy-D-galactose. Reaction R13442: UDP-2-acetamido-4-dehydro-2,6-dideoxyglucose + L-Glutamate <=> UDP-2-acetamido-4-amino-2,4,6-trideoxy-D-galactose + 2-Oxoglutarate [EC 2.6.1.-]. Catalysed by UDP-4-amino-4,6-dideoxy-N-acetyl-beta-L-altrosamine / UDP-2-acetamido-4-dehydro-2,6-dideoxyglucose transaminase (aatB, pat, K25626).
(3) UDP-2-acetamido-4-amino-2,4,6-trideoxy-D-galactose => UDP-yelosamine. Reaction R13401: ATP + UDP-2-acetamido-4-amino-2,4,6-trideoxy-D-galactose + 2-Oxoglutarate <=> ADP + Orthophosphate + UDP-yelosamine [EC 6.3.2.65]. Catalysed by UDP-2-acetamido-4-amino-2,4,6-trideoxy-alpha-D-galactose:2-oxoglutarate ligase (pyl, K27969).

UDP-Xyl/L-Ara biosynthesis, UDP-Glc => UDP-Xyl => UDP-L-Ala (module M00997):
(1) UDP-glucose => UDP-glucuronate. Reaction R00286: UDP-glucose + H2O + 2 NAD+ <=> UDP-glucuronate + 2 NADH + 2 H+ [EC 1.1.1.22]. Catalysed by UDPglucose 6-dehydrogenase (UGDH, ugd, K00012).
(2) UDP-glucuronate => UDP-D-xylose. Reaction R01384: UDP-glucuronate <=> UDP-D-xylose + CO2 [EC 4.1.1.35]. Catalysed by UDP-glucuronate decarboxylase (UXS1, uxs, K08678); UDP-apiose/xylose synthase (AXS, K12449).
(3) UDP-D-xylose <=> UDP-L-arabinose. Reaction R01473: UDP-L-arabinose <=> UDP-D-xylose [EC 5.1.3.5]. Catalysed by UDP-arabinose 4-epimerase (UXE, uxe, K12448).

GDP-L-Col biosynthesis, GDP-Man => GDP-L-Col (module M01017):
(1) GDP-mannose => GDP-4-dehydro-6-deoxy-D-mannose. Reaction R00888 (gmd), as in step 4 of module M01006.
(2) GDP-4-dehydro-6-deoxy-D-mannose => GDP-4-dehydro-3,6-dideoxy-alpha-D-mannose. Reaction R11409: GDP-4-dehydro-6-deoxy-D-mannose + L-Glutamate <=> GDP-4-dehydro-3,6-dideoxy-alpha-D-mannose + 2-Oxoglutarate + Ammonia [EC 4.2.1.168]. Catalysed by GDP-4-dehydro-6-deoxy-alpha-D-mannose 3-dehydratase (colD, K21131).
(3) GDP-4-dehydro-3,6-dideoxy-alpha-D-mannose => GDP-beta-L-colitose. Reaction R10420: GDP-beta-L-colitose + NAD+ <=> GDP-4-dehydro-3,6-dideoxy-alpha-D-mannose + NADH + H+ [EC 1.1.1.356]. Catalysed by GDP-L-colitose synthase (colC, K21130). Alternatively: Reaction R10421: GDP-beta-L-colitose + NADP+ <=> GDP-4-dehydro-3,6-dideoxy-alpha-D-mannose + NADPH + H+ [EC 1.1.1.356]. Catalysed by GDP-L-colitose synthase (colC, K21130).

GDP-D-Rha4NFormyl biosynthesis, GDP-Man => GDP-D-Rha4N => GDP-D-Rha4NFormyl (module M01034):
(1) GDP-mannose => GDP-4-dehydro-6-deoxy-D-mannose. Reaction R00888 (gmd), as in step 4 of module M01006.
(2) GDP-4-dehydro-6-deoxy-D-mannose => GDP-4-amino-4,6-dideoxy-alpha-D-mannose. Reaction R10460 (per), as in step 5 of module M01006.
(3) GDP-4-amino-4,6-dideoxy-alpha-D-mannose => GDP-N-formyl-alpha-D-perosamine. Reaction R12790: 10-Formyltetrahydrofolate + GDP-4-amino-4,6-dideoxy-alpha-D-mannose <=> Tetrahydrofolate + GDP-N-formyl-alpha-D-perosamine [EC 2.1.2.14]. Catalysed by GDP-perosamine N-formyltransferase (wbkC, K00607).

UDP-BacNAc4NAc biosynthesis, UDP-GlcNAc => UDP-BacNAc4NAc (module M01010):
(1) UDP-N-acetyl-alpha-D-glucosamine => UDP-2-acetamido-4-dehydro-2,6-dideoxyglucose. Reaction R10266 (pglF, wbpM, elg1, pdeG), as in step 1 of module M01012.
(2) UDP-2-acetamido-4-dehydro-2,6-dideoxyglucose => UDP-2-acetamido-4-amino-2,4,6-trideoxy-alpha-D-glucose. Reaction R04529 (pglE, elg2), as in step 2 of module M01012.
(3) UDP-2-acetamido-4-amino-2,4,6-trideoxy-alpha-D-glucose => UDP-N,N'-diacetylbacillosamine. Reaction R10099: UDP-2-acetamido-4-amino-2,4,6-trideoxy-alpha-D-glucose + Acetyl-CoA <=> UDP-N,N'-diacetylbacillosamine + CoA [EC 2.3.1.203]. Catalysed by UDP-N-acetylbacillosamine N-acetyltransferase (pglD, K15913).

CMP-Leg5Ac7Ac biosynthesis, UDP-BacNAc4NAc => CMP-Leg5Ac7Ac (module M01011):
(1) UDP-N,N'-diacetylbacillosamine => 2,4-Diacetamido-2,4,6-trideoxy-D-mannopyranose. Reaction R10187: UDP-N,N'-diacetylbacillosamine + H2O <=> UDP + 2,4-Diacetamido-2,4,6-trideoxy-D-mannopyranose [EC 3.2.1.184]. Catalysed by GDP/UDP-N,N'-diacetylbacillosamine 2-epimerase (hydrolysing) (legG, neuC2, K18429).
(2) 2,4-Diacetamido-2,4,6-trideoxy-D-mannopyranose => N,N'-Diacetyllegionaminate. Reaction R10304: 2,4-Diacetamido-2,4,6-trideoxy-D-mannopyranose + Phosphoenolpyruvate + H2O <=> N,N'-Diacetyllegionaminate + Orthophosphate [EC 2.5.1.101]. Catalysed by N,N'-diacetyllegionaminate synthase (legI, neuB2, K18430).
(3) N,N'-Diacetyllegionaminate => CMP-N,N'-diacetyllegionaminate. Reaction R10182: CTP + N,N'-Diacetyllegionaminate <=> CMP-N,N'-diacetyllegionaminate + Diphosphate [EC 2.7.7.82]. Catalysed by CMP-N,N'-diacetyllegionaminic acid synthase (legF, ptmB, K18431).

UDP-L-Rha biosynthesis, UDP-Glc => UDP-L-Rha (module M01021):
(1) UDP-glucose => UDP-4-dehydro-6-deoxy-D-glucose. Reaction R00293: UDP-glucose <=> UDP-4-dehydro-6-deoxy-D-glucose + H2O [EC 4.2.1.76]. Catalysed by UDP-glucose 4,6-dehydratase (RHM, K12450).
(2) Reaction R08704: UDP-4-dehydro-6-deoxy-D-glucose <=> UDP-4-keto-rhamnose [EC 1.1.1.-, 5.1.3.-]. Catalysed by 3,5-epimerase/4-reductase (UER1, K12451).
(3) UDP-4-keto-rhamnose => UDP-L-rhamnose. Reaction R08705: UDP-4-keto-rhamnose + NADPH + H+ <=> UDP-L-rhamnose + NADP+ [EC 1.1.1.-]. Catalysed by 3,5-epimerase/4-reductase (UER1, K12451).

UDP-GlcA biosynthesis, myo-inositol => GlcA => UDP-GlcA (module M00994):
(1) myo-Inositol => D-Glucuronate. Reaction R01184: myo-Inositol + Oxygen <=> D-Glucuronate + H2O [EC 1.13.99.1]. Catalysed by inositol oxygenase (MIOX, K00469).
(2) D-Glucuronate => D-Glucuronate 1-phosphate. Reaction R01476: ATP + D-Glucuronate <=> ADP + D-Glucuronate 1-phosphate [EC 2.7.1.43]. Catalysed by glucuronokinase (GLCAK, K16190).
(3) D-Glucuronate 1-phosphate => UDP-glucuronate. Reaction R01381: UTP + D-Glucuronate 1-phosphate <=> Diphosphate + UDP-glucuronate [EC 2.7.7.44, 2.7.7.64]. Catalysed by UDP-sugar pyrophosphorylase (USP, K12447).

GDP-D-Rha4NAc biosynthesis, GDP-Man => GDP-D-Rha4N => GDP-D-Rha4NAc (module M01020):
(1) GDP-mannose => GDP-4-dehydro-6-deoxy-D-mannose. Reaction R00888 (gmd), as in step 4 of module M01006.
(2) GDP-4-dehydro-6-deoxy-D-mannose => GDP-4-amino-4,6-dideoxy-alpha-D-mannose. Reaction R10460 (per), as in step 5 of module M01006.
(3) GDP-4-amino-4,6-dideoxy-alpha-D-mannose => GDP-4-acetamido-4,6-dideoxy-alpha-D-mannose. Reaction R10514: Acetyl-CoA + GDP-4-amino-4,6-dideoxy-alpha-D-mannose <=> CoA + GDP-4-acetamido-4,6-dideoxy-alpha-D-mannose [EC 2.3.1.227]. Catalysed by GDP-perosamine N-acetyltransferase (perB, wbdR, K17939).

UDP-GlcNAc biosynthesis, GlcNAc => UDP-GlcNAc (module M01003):
(1) N-Acetyl-D-glucosamine => N-Acetyl-D-glucosamine 6-phosphate. Reaction R01201: ATP + N-Acetyl-D-glucosamine <=> ADP + N-Acetyl-D-glucosamine 6-phosphate [EC 2.7.1.59]. Catalysed by N-acetylglucosamine kinase (NAGK, K00884).
(2) N-Acetyl-D-glucosamine 6-phosphate => N-Acetyl-alpha-D-glucosamine 1-phosphate. Reaction R08193 (PGM3), as in step 3 of module M00892.
(3) N-Acetyl-alpha-D-glucosamine 1-phosphate => UDP-N-acetyl-alpha-D-glucosamine. Reaction R00416 (UAP1, glmU, UDP-N-acetylglucosamine diphosphorylase / glucose-1-phosphate thymidylyltransferase / UDP-N-acetylgalactosamine diphosphorylase / glucosamine-1-phosphate N-acetyltransferase / galactosamine-1-phosphate N-acetyltransferase), as in step 4 of module M00995.

GDP-Man biosynthesis, Man => GDP-Man (module M01015):
(1) D-Mannose => D-Mannose 6-phosphate. Reaction R01326: ATP + D-Mannose <=> ADP + D-Mannose 6-phosphate [EC 2.7.1.1, 2.7.1.7]. Catalysed by hexokinase (HK, K00844).
(2) D-Mannose 6-phosphate => D-Mannose 1-phosphate. Reaction R01818 (manB, pmm-pgm, mannose-1-phosphate guanylyltransferase / phosphomannomutase, PMM), as in step 2 of module M01006.
(3) D-Mannose 1-phosphate => GDP-mannose. Reaction R00885 (GMPP, manC, algA, mannose-1-phosphate guanylyltransferase / phosphomannomutase), as in step 3 of module M01006.

UDP-Gal biosynthesis, Gal => UDP-Gal (module M00554):
(1) alpha-D-Galactose => alpha-D-Galactose 1-phosphate. Reaction R01092: ATP + alpha-D-Galactose <=> ADP + alpha-D-Galactose 1-phosphate [EC 2.7.1.6]. Catalysed by galactokinase (galK, GALK1, K00849).
(2) alpha-D-Galactose 1-phosphate => UDP-alpha-D-galactose. Reaction R00955: UDP-glucose + alpha-D-Galactose 1-phosphate <=> D-Glucose 1-phosphate + UDP-alpha-D-galactose [EC 2.7.7.12]. Catalysed by UDPglucose--hexose-1-phosphate uridylyltransferase (galT, GALT, K00965).

dTDP-6-deoxy-D-allose biosynthesis (module M00794):
(1) dTDP-4-oxo-6-deoxy-D-glucose => dTDP-4-oxo-6-deoxy-D-allose. Reaction R06437 (tylJ, novW), as in step 1 of module M00795.
(2) dTDP-4-oxo-6-deoxy-D-allose => dTDP-6-deoxy-D-allose. Reaction R06438: dTDP-6-deoxy-D-allose + NAD+ <=> dTDP-4-oxo-6-deoxy-D-allose + NADH + H+ [EC 1.1.1.364]. Catalysed by dTDP-4-dehydro-6-deoxy-alpha-D-gulose 4-ketoreductase (tylD, gerKI, K13313). Alternatively: Reaction R10573: dTDP-6-deoxy-D-allose + NADP+ <=> dTDP-4-oxo-6-deoxy-D-allose + NADPH + H+ [EC 1.1.1.364]. Catalysed by dTDP-4-dehydro-6-deoxy-alpha-D-gulose 4-ketoreductase (tylD, gerKI, K13313).

UDP-L-Ara biosynthesis, L-Ala => UDP-L-Ala (module M00998):
(1) L-Arabinose => beta-L-Arabinose 1-phosphate. Reaction R01754: ATP + L-Arabinose <=> ADP + beta-L-Arabinose 1-phosphate [EC 2.7.1.46]. Catalysed by L-arabinokinase (K12446).
(2) beta-L-Arabinose 1-phosphate => UDP-L-arabinose. Reaction R03077: UTP + beta-L-Arabinose 1-phosphate <=> Diphosphate + UDP-L-arabinose [EC 2.7.7.64]. Catalysed by UDP-sugar pyrophosphorylase (USP, K12447).

GDP-L-Fuc biosynthesis, GDP-Man => GDP-L-Fuc (module M01016):
(1) GDP-mannose => GDP-4-dehydro-6-deoxy-D-mannose. Reaction R00888 (gmd), as in step 4 of module M01006.
(2) GDP-4-dehydro-6-deoxy-D-mannose => GDP-L-fucose. Reaction R05692: GDP-L-fucose + NADP+ <=> GDP-4-dehydro-6-deoxy-D-mannose + NADPH + H+ [EC 1.1.1.271]. Catalysed by GDP-L-fucose synthase (TSTA3, fcl, K02377).

UDP-D-FucNAc4N biosynthesis, UDP-GlcNAc => UDP-D-FucNAc4N (module M01037):
(1) UDP-N-acetyl-alpha-D-glucosamine => UDP-2-acetamido-4-dehydro-2,6-dideoxyglucose. Reaction R10266 (pglF, wbpM, elg1, pdeG), as in step 1 of module M01012.
(2) UDP-2-acetamido-4-dehydro-2,6-dideoxyglucose => UDP-2-acetamido-4-amino-2,4,6-trideoxy-D-galactose. Reaction R13442 (aatB), as in step 2 of module M01033. Alternatively: Reaction R13087: UDP-2-acetamido-4-dehydro-2,6-dideoxyglucose <=> UDP-2-acetamido-4-amino-2,4,6-trideoxy-D-galactose. Catalysed by UDP-4-amino-4-deoxy-L-arabinose-oxoglutarate aminotransferase (wbgX, K26217).

UDP-D-FucNAc biosynthesis, UDP-GlcNAc => UDP-D-FucNAc (module M01032):
(1) UDP-N-acetyl-alpha-D-glucosamine => UDP-2-acetamido-4-dehydro-2,6-dideoxyglucose. Reaction R10266 (pglF, wbpM, elg1, pdeG), as in step 1 of module M01012.
(2) Reaction R12555: UDP-2-acetamido-4-dehydro-2,6-dideoxyglucose <=> UDP-2-acetamido-2,6-dideoxy-alpha-D-galactose. Catalysed by UDP-4-keto-D-FucNAc 4-reductase (wbpK, K24312).

UDP-GlcA/GalA biosynthesis, UDP-Glc => UDP-GlcA => UDP-GalA (module M00999):
(1) UDP-glucose => UDP-glucuronate. Reaction R00286 (UGDH), as in step 1 of module M00997.
(2) Reaction R01385: UDP-glucuronate <=> UDP-D-galacturonate [EC 5.1.3.6]. Catalysed by UDP-glucuronate 4-epimerase (GAE, cap1J, K08679).

UDP-QuiNAc biosynthesis, UDP-GlcNAc => UDP-QuiNAc (module M01009):
(1) UDP-N-acetyl-alpha-D-glucosamine => UDP-2-acetamido-4-dehydro-2,6-dideoxyglucose. Reaction R10266 (pglF, wbpM, elg1, pdeG), as in step 1 of module M01012.
(2) UDP-2-acetamido-4-dehydro-2,6-dideoxyglucose => UDP-2-acetamido-2,6-dideoxy-alpha-D-glucose. Reaction R12556: UDP-2-acetamido-4-dehydro-2,6-dideoxyglucose + NADPH + H+ <=> UDP-2-acetamido-2,6-dideoxy-alpha-D-glucose + NADP+ [EC 1.1.1.426, 1.1.1.-]. Catalysed by UDP-N-acetyl-alpha-D-quinovosamine dehydrogenase (wbpV, wreQ, K24310); UDP-4-keto-6-deoxy-GlcNAc-4-reductase (preQ, K24311). Alternatively: Reaction R12760: UDP-2-acetamido-4-dehydro-2,6-dideoxyglucose + NADH + H+ <=> UDP-2-acetamido-2,6-dideoxy-alpha-D-glucose + NAD+ [EC 1.1.1.426]. Catalysed by UDP-N-acetyl-alpha-D-quinovosamine dehydrogenase (wbpV, wreQ, K24310).

UDP-ManNAcA biosynthesis, UDP-GlcNAc => UDP-ManNAcA (module M01014):
(1) Reaction R00420: UDP-N-acetyl-alpha-D-glucosamine <=> UDP-N-acetyl-D-mannosamine [EC 5.1.3.14]. Catalysed by UDP-N-acetylglucosamine 2-epimerase (non-hydrolysing) (wecB, K01791).
(2) UDP-N-acetyl-D-mannosamine => UDP-N-acetyl-D-mannosaminouronate. Reaction R03317: UDP-N-acetyl-D-mannosamine + 2 NAD+ + H2O <=> UDP-N-acetyl-D-mannosaminouronate + 2 NADH + 2 H+ [EC 1.1.1.336]. Catalysed by UDP-N-acetyl-D-mannosaminuronic acid dehydrogenase (wecC, K02472).

UDP-Galf biosynthesis, UDP-Glc => UDP-Galf (module M01004):
(1) Reaction R00291: UDP-glucose <=> UDP-alpha-D-galactose [EC 5.1.3.2]. Catalysed by UDP-glucose 4-epimerase (galE, GALE, K01784); UDP-glucose 4-epimerase (capD, K17716).
(2) Reaction R00505: UDP-alpha-D-galactose <=> UDP-alpha-D-galactofuranose [EC 5.4.99.9]. Catalysed by UDP-galactopyranose mutase (glf, K01854); UDP-galactopyranose mutase (UGM, K28214).

GDP-L-Fuc biosynthesis, L-Fuc => GDP-L-Fuc (module M01001):
(1) L-Fucose => L-Fucose 1-phosphate. Reaction R03161: ATP + L-Fucose <=> ADP + L-Fucose 1-phosphate [EC 2.7.1.52]. Catalysed by fucokinase (FUK, K05305); fucokinase / fucose-1-phosphate guanylyltransferase (FKGP, fkp, K25314); arabinokinase / fucokinase / arabinose-1-phosphate guanylyltransferase / fucose-1-phosphate guanylyltransferase (AFKP80, K25315).
(2) L-Fucose 1-phosphate => GDP-L-fucose. Reaction R01951: GTP + L-Fucose 1-phosphate <=> Diphosphate + GDP-L-fucose [EC 2.7.7.30]. Catalysed by fucose-1-phosphate guanylyltransferase (FPGT, K00976); fucokinase / fucose-1-phosphate guanylyltransferase (FKGP, fkp, K25314); arabinokinase / fucokinase / arabinose-1-phosphate guanylyltransferase / fucose-1-phosphate guanylyltransferase (AFKP80, K25315).

GDP-D-Rha biosynthesis, GDP-Man => GDP-D-Rha (module M01018):
(1) GDP-mannose => GDP-4-dehydro-6-deoxy-D-mannose. Reaction R00888 (gmd), as in step 4 of module M01006.
(2) GDP-4-dehydro-6-deoxy-D-mannose => GDP-6-deoxy-D-mannose. Reaction R03397: GDP-6-deoxy-D-mannose + NAD+ <=> GDP-4-dehydro-6-deoxy-D-mannose + NADH + H+ [EC 1.1.1.187, 1.1.1.281]. Catalysed by GDP-4-dehydro-6-deoxy-D-mannose reductase (rmd, K15856). Alternatively: Reaction R03399: GDP-6-deoxy-D-mannose + NADP+ <=> GDP-4-dehydro-6-deoxy-D-mannose + NADPH + H+ [EC 1.1.1.187, 1.1.1.281]. Catalysed by GDP-4-dehydro-6-deoxy-D-mannose reductase (rmd, K15856).

GDP-6-deoxy-Tal biosynthesis, GDP-Man => GDP-6-deoxy-Tal (module M01019):
(1) GDP-mannose => GDP-4-dehydro-6-deoxy-D-mannose. Reaction R00888 (gmd), as in step 4 of module M01006.
(2) GDP-4-dehydro-6-deoxy-D-mannose => GDP-6-deoxy-D-talose. Reaction R03396: GDP-6-deoxy-D-talose + NAD+ <=> GDP-4-dehydro-6-deoxy-D-mannose + NADH + H+ [EC 1.1.1.135, 1.1.1.187]. Catalysed by GDP-6-deoxy-D-talose 4-dehydrogenase (tld, K22252). Alternatively: Reaction R03398: GDP-6-deoxy-D-talose + NADP+ <=> GDP-4-dehydro-6-deoxy-D-mannose + NADPH + H+ [EC 1.1.1.135, 1.1.1.187]. Catalysed by GDP-6-deoxy-D-talose 4-dehydrogenase (tld, K22252).

UDP-XylNAc biosynthesis, UDP-GlcNAc => UDP-XylNAc (module M01005):
(1) UDP-N-acetyl-alpha-D-glucosamine => UDP-N-acetyl-2-amino-2-deoxy-D-glucuronate. Reaction R00421 (wbpO, wbpA, tviB), as in step 1 of module M01035.
(2) UDP-N-acetyl-2-amino-2-deoxy-D-glucuronate => UDP-N-acetyl-alpha-D-xylosamine. Reaction R13350: UDP-N-acetyl-2-amino-2-deoxy-D-glucuronate <=> UDP-N-acetyl-alpha-D-xylosamine + CO2 [EC 4.1.1.128]. Catalysed by UDP-N-acetyl-alpha-D-glucosaminuronate decarboxylase (wcaG, K27853).

Und-P-alpha-L-Ara4N biosynthesis, UDP-Glc => UDP-L-Ara4FN => Und-P-alpha-L-Ara4N (module M00761):
(1) UDP-glucose => UDP-glucuronate. Reaction R00286 (UGDH), as in step 1 of module M00997.
(2) UDP-glucuronate => UDP-L-Ara4O. Reaction R07658: UDP-glucuronate + NAD+ <=> UDP-L-Ara4O + CO2 + NADH + H+ [EC 1.1.1.305]. Catalysed by UDP-4-amino-4-deoxy-L-arabinose formyltransferase / UDP-glucuronic acid dehydrogenase (UDP-4-keto-hexauronic acid decarboxylating) (arnA, pmrI, K10011).
(3) UDP-L-Ara4O => UDP-L-Ara4N. Reaction R07659: UDP-L-Ara4O + L-Glutamate <=> UDP-L-Ara4N + 2-Oxoglutarate [EC 2.6.1.87]. Catalysed by UDP-4-amino-4-deoxy-L-arabinose-oxoglutarate aminotransferase (arnB, pmrH, K07806).
(4) UDP-L-Ara4N => UDP-L-Ara4FN. Reaction R07660: 10-Formyltetrahydrofolate + UDP-L-Ara4N <=> Tetrahydrofolate + UDP-L-Ara4FN [EC 2.1.2.13]. Catalysed by UDP-4-amino-4-deoxy-L-arabinose formyltransferase / UDP-glucuronic acid dehydrogenase (UDP-4-keto-hexauronic acid decarboxylating) (arnA, pmrI, K10011).
(5) UDP-L-Ara4FN => Undecaprenyl phosphate alpha-L-Ara4FN. Reaction R07661: UDP-L-Ara4FN + di-trans,poly-cis-Undecaprenyl phosphate <=> Undecaprenyl phosphate alpha-L-Ara4FN + UDP [EC 2.4.2.53]. Catalysed by undecaprenyl-phosphate 4-deoxy-4-formamido-L-arabinose transferase (arnC, pmrF, K10012).
(6) Undecaprenyl phosphate alpha-L-Ara4FN => Undecaprenyl phosphate alpha-L-Ara4N. Reaction R07662: Undecaprenyl phosphate alpha-L-Ara4FN + H2O <=> Undecaprenyl phosphate alpha-L-Ara4N + Formate [EC 3.5.1.-]. Catalysed by undecaprenyl phosphate-alpha-L-ara4FN deformylase (arnD, K13014).

Further reactions:
* dTDP-3-amino-2,3,6-trideoxy-4-keto-D-glucose => dTDP-3-amino-2,3,6-trideoxy-C-methyl-D-erythro-hexopyranos-4-ulose. Reaction R06627: dTDP-3-amino-2,3,6-trideoxy-4-keto-D-glucose + S-Adenosyl-L-methionine <=> dTDP-3-amino-2,3,6-trideoxy-C-methyl-D-erythro-hexopyranos-4-ulose + S-Adenosyl-L-homocysteine. Catalysed by methylation protein EvaC (evaC, K16437).
* Reaction R06628: dTDP-3-amino-2,3,6-trideoxy-C-methyl-D-erythro-hexopyranos-4-ulose <=> dTDP-L-4-oxovancosamine [EC 5.1.3.-]. Catalysed by 5-epimerase (evaD, eryBVII, K16438).
* dTDP-L-4-oxovancosamine => dTDP-L-epivancosamine. Reaction R06629: dTDP-L-4-oxovancosamine + NADPH + H+ <=> dTDP-L-epivancosamine + NADP+. Catalysed by reductase EvaE (evaE, K16439).
* Reaction R06630: dTDP-L-4-oxovancosamine <=> dTDP-L-vancosamine. Catalysed by reductase VcaE (vcaE, K18836).
* Reaction R11138: dTDP-3-amino-2,3,6-trideoxy-4-keto-D-glucose <=> dTDP-3-amino-4-oxo-2,3,6-trideoxy-L-allose. Catalysed by 5-epimerase (evaD, eryBVII, K16438).
* Reaction R11139: dTDP-3-amino-4-oxo-2,3,6-trideoxy-L-allose <=> dTDP-L-ristosamine. Catalysed by dTDP-3-amino-4-oxo-2,3,6-trideoxy-L-allose reductase (staK, K20085).
* D-Glucose 1-phosphate => ADP-glucose. Reaction R00948: ATP + D-Glucose 1-phosphate <=> Diphosphate + ADP-glucose [EC 2.7.7.27]. Catalysed by glucose-1-phosphate adenylyltransferase (glgC, K00975).
* Links D-Glucose 1-phosphate and GDP-glucose. Reaction R00954: GTP + D-Glucose 1-phosphate <=> Diphosphate + GDP-glucose [EC 2.7.7.34]. Enzyme: glucose-1-phosphate guanylyltransferase.
* dTDP-3-amino-3,6-dideoxy-alpha-D-galactopyranose => dTDP-3-dimethylamino-3,6-dideoxy-alpha-D-galactopyranose. Reaction R09821: dTDP-3-amino-3,6-dideoxy-alpha-D-galactopyranose + 2 S-Adenosyl-L-methionine <=> dTDP-3-dimethylamino-3,6-dideoxy-alpha-D-galactopyranose + 2 S-Adenosyl-L-homocysteine [EC 2.1.1.236]. Catalysed by dTDP-3-amino-3,6-dideoxy-alpha-D-galactopyranose N,N-dimethyltransferase (ravNMT, K20682).
* Reaction R12586: UDP-2,3-diacetamido-2,3-dideoxy-alpha-D-mannuronate <=> UDP-2,3-dideoxy-2-acetamido-3-acetamidino-alpha-D-mannuronic acid. Catalysed by aminotransferase (wbpG, K24326).
* GDP-mannose => GDP-D-mannuronate. Reaction R00880: GDP-mannose + H2O + 2 NAD+ <=> GDP-D-mannuronate + 2 NADH + 2 H+ [EC 1.1.1.132]. Catalysed by GDP-mannose 6-dehydrogenase (algD, K00066).
* Reaction R00889: GDP-mannose <=> GDP-L-galactose [EC 5.1.3.18]. Catalysed by GDP-D-mannose 3', 5'-epimerase (GME, K10046).
* Reaction R07672: GDP-mannose <=> GDP-L-gulose [EC 5.1.3.18]. Catalysed by GDP-D-mannose 3', 5'-epimerase (GME, K10046).
* Reaction R05516: dTDP-L-rhamnose <=> dTDP-L-dihydrostreptose.
* Reaction R12584: UDP-N-acetyl-beta-L-fucosamine <=> UDP-2,6-dideoxy-2-acetamidino-beta-L-galactose. Catalysed by putative aminotransferase (wbuX, K24259).
* UDP-N-acetyl-D-galactosaminuronic acid => UDP-2-acetamido-2-deoxy-alpha-D-galacturonamide. Reaction R12590: UDP-N-acetyl-D-galactosaminuronic acid + ATP + L-Glutamine + H2O <=> UDP-2-acetamido-2-deoxy-alpha-D-galacturonamide + AMP + L-Glutamate + Diphosphate [EC 6.3.5.-]. Catalysed by glutamine-dependent amidotransferase (wbpS, K24327).
* Reaction R13088: UDP-N-acetyl-D-galactosaminuronic acid <=> UDP-2-acetamido-2-deoxy-L-altruronic acid. Catalysed by UDP-GalNAcA 5-epimerase (wbgV, K26218).
* Reaction R10279: dTDP-6-deoxy-beta-L-talose <=> dTDP-L-rhamnose [EC 5.1.3.25]. Catalysed by dTDP-L-rhamnose 4-epimerase (wbiB, K17947).
* Reaction R13199: alpha-D-Glucose 6-phosphate <=> D-Fructose 6-phosphate [EC 5.3.1.9]. Catalysed by glucose-6-phosphate isomerase (GPI, pgi, K01810); transaldolase / glucose-6-phosphate isomerase (tal-pgi, K13810); glucose/mannose-6-phosphate isomerase (pgi-pmi, K15916).
* UDP-glucose => UDP-6-sulfoquinovose. Reaction R05775: UDP-glucose + Sulfite <=> UDP-6-sulfoquinovose + H2O [EC 3.13.1.1]. Catalysed by UDP-sulfoquinovose synthase (SQD1, sqdB, K06118).
* UDP-glucose => UDP-3-ketoglucose. Reaction R06594: UDP-glucose + NAD+ <=> UDP-3-ketoglucose + NADH + H+ [EC 1.1.1.-]. Catalysed by dehydrogenase (kanC, K20571).
* UDP-3-ketoglucose => UDP-kanosamine. Reaction R06586: UDP-3-ketoglucose + L-Glutamate <=> UDP-kanosamine + 2-Oxoglutarate [EC 2.6.1.-]. Catalysed by aminotransferase (kanD, K20572).
* UDP-glucuronate => UDP-apiose. Reaction R01386: UDP-glucuronate <=> UDP-apiose + CO2. Catalysed by UDP-apiose/xylose synthase (AXS, K12449).
* Reaction R09009: UDP-L-arabinose <=> UDP-L-arabinofuranose [EC 5.4.99.30, 5.4.99.9]. Catalysed by UDP-galactopyranose mutase (glf, K01854); reversibly glycosylated polypeptide / UDP-arabinopyranose mutase (RGP, UTM, K13379).
* N-Acetyl-D-glucosamine => N-Acetyl-alpha-D-glucosamine 1-phosphate. Reaction R08968: N-Acetyl-D-glucosamine + ATP <=> N-Acetyl-alpha-D-glucosamine 1-phosphate + ADP [EC 2.7.1.162, 2.7.1.-]. Catalysed by N-acetylmuramate 1-kinase (amgK, K07102).
* Links UDP-alpha-D-galactose and UDP-D-galacturonate. Reaction R00501: UDP-alpha-D-galactose + 2 NAD+ + H2O <=> UDP-D-galacturonate + 2 NADH + 2 H+ [EC 1.1.1.-].
* Links UDP-D-galacturonate and 1-Phospho-alpha-D-galacturonate. Reaction R02634: UDP-D-galacturonate + Diphosphate <=> 1-Phospho-alpha-D-galacturonate + UTP [EC 2.7.7.-].
* D-Fructose => D-Fructose 6-phosphate. Reaction R00760: ATP + D-Fructose <=> ADP + D-Fructose 6-phosphate [EC 2.7.1.1, 2.7.1.4]. Catalysed by hexokinase (HK, K00844); fructokinase (scrK, K00847).
* D-Glucosamine => D-Glucosamine 6-phosphate. Reaction R01961: ATP + D-Glucosamine <=> ADP + D-Glucosamine 6-phosphate [EC 2.7.1.1, 2.7.1.8]. Catalysed by hexokinase (HK, K00844).
* D-Galacturonate => 1-Phospho-alpha-D-galacturonate. Reaction R01980: ATP + D-Galacturonate <=> ADP + 1-Phospho-alpha-D-galacturonate [EC 2.7.1.44]. Catalysed by galacturonokinase (GALAK, K18677).
* N-Acetyl-D-galactosamine => N-Acetyl-alpha-D-galactosamine 1-phosphate. Reaction R08967: N-Acetyl-D-galactosamine + ATP <=> N-Acetyl-alpha-D-galactosamine 1-phosphate + ADP [EC 2.7.1.157, 2.7.1.162]. Catalysed by N-acetylgalactosamine kinase (GALK2, K18674).
* D-Arabinose => alpha-D-Arabinopyranose 1-phosphate. Reaction R12824: ATP + D-Arabinose <=> ADP + alpha-D-Arabinopyranose 1-phosphate [EC 2.7.1.-]. Catalysed by arabinokinase / fucokinase / arabinose-1-phosphate guanylyltransferase / fucose-1-phosphate guanylyltransferase (AFKP80, K25315).
* alpha-D-Arabinopyranose 1-phosphate => GDP-D-arabinopyranose. Reaction R12825: GTP + alpha-D-Arabinopyranose 1-phosphate <=> Diphosphate + GDP-D-arabinopyranose [EC 2.7.7.-]. Catalysed by arabinokinase / fucokinase / arabinose-1-phosphate guanylyltransferase / fucose-1-phosphate guanylyltransferase (AFKP80, K25315).

Other compounds on the map:
* GDP-4-keto-6-deoxy-D-lyxo-heptose (C17280)
* GDP-6-deoxy-D-manno-heptose (C17281)

Modules:
* CMP-KDO biosynthesis, ribulose-5P => CMP-KDO (M00063)
* ADP-LDmanHep biosynthesis, sedoheptulose-7P => ADP-LDmanHep (M00064)
* UDP-Glc biosynthesis, Glc => UDP-Glc (M00549)
* Und-P-alpha-L-Ara4N biosynthesis, UDP-Glc => UDP-L-Ara4FN => Und-P-alpha-L-Ara4N (M00761)
* UDP-Gal biosynthesis, Gal => UDP-Gal (M00554)
* dTDP-6-deoxy-D-allose biosynthesis (M00794)
* dTDP-D-mycaminose biosynthesis (M00796)
* dTDP-D-desosamine biosynthesis (M00797)
* dTDP-L-mycarose biosynthesis (M00798)
* dTDP-L-oleandrose biosynthesis (M00799)
* dTDP-L-olivose biosynthesis (M00801)
* dTDP-D-forosamine biosynthesis (M00802)
* dTDP-D-angolosamine biosynthesis (M00803)
* dTDP-L-Rha biosynthesis, Glc-1P => dTDP-L-Rha (M00793)
* dTDP-L-megosamine biosynthesis (M00800)
* UDP-GlcNAc biosynthesis, eukaryotes, Fru-6P => UDP-GlcNAc (M00892)
* dTDP-beta-L-noviose biosynthesis (M00795)
* CMP-Neu5Ac biosynthesis, bacteria, UDP-GlcNAc => CMP-Neu5Ac (M00922)
* UDP-L-FucNAc biosynthesis, UDP-GlcNAc => UDP-L-FucNAc (M00923)
* CMP-Neu5Ac/Neu5Gc biosynthesis, animals, UDP-GlcNAc => CMP-Neu5Ac => CMP-Neu5Gc (M00955)
* CMP-KDN biosynthesis, Man-6P => CMP-KDN (M00954)
* UDP-GlcNAc biosynthesis, prokaryotes, Fru-6P => UDP-GlcNAc (M00909)
* dTDP-D-Fuc3NAc biosynthesis, Glc-1P => dTDP-D-Fuc3NAc (M01023)
* UDP-MurNAc biosynthesis, Fru-6P => UDP-MurNAc (M00995)
* UDP-L-Ara biosynthesis, L-Ala => UDP-L-Ala (M00998)
* GDP-L-Fuc biosynthesis, GDP-Man => GDP-L-Fuc (M01016)
* UDP-D-FucNAc4N biosynthesis, UDP-GlcNAc => UDP-D-FucNAc4N (M01037)
* GDP-DDmanHep biosynthesis, sedoheptulose-7P => GDP-DDmanHep (M01028)
* CDP-Tyv biosynthesis, Glc-1P => CDP-Par => CDP-Tyv (M01029)
* CDP-Abe biosynthesis, Glc-1P => CDP-Abe (M01030)
* UDP-yelosamine biosynthesis, UDP-GlcNAc => UDP-yelosamine (M01033)
* UDP-D-FucNAc biosynthesis, UDP-GlcNAc => UDP-D-FucNAc (M01032)
* UDP-GalNAcA biosynthesis, UDP-GlcNAc => UDP-GalNAcA (M01036)
* UDP-Xyl/L-Ara biosynthesis, UDP-Glc => UDP-Xyl => UDP-L-Ala (M00997)
* CDP-Asc biosynthesis, Glc-1P => CDP-Asc (M01031)
* UDP-GlcA/GalA biosynthesis, UDP-Glc => UDP-GlcA => UDP-GalA (M00999)
* GDP-L-Col biosynthesis, GDP-Man => GDP-L-Col (M01017)
* GDP-D-Rha4NFormyl biosynthesis, GDP-Man => GDP-D-Rha4N => GDP-D-Rha4NFormyl (M01034)
* UDP-ManNAc3NAcA biosynthesis, UDP-GlcNAc => UDP-ManNAc3NAcA (M01035)
* GDP-D-Rha4N biosynthesis, Fru-6P => GDP-D-Rha4N (M01006)
* CMP-Pse5Ac7Ac biosynthesis, UDP-GlcNAc => CMP-Pse5Ac7Ac (M01007)
* UDP-QuiNAc biosynthesis, UDP-GlcNAc => UDP-QuiNAc (M01009)
* UDP-BacNAc4NAc biosynthesis, UDP-GlcNAc => UDP-BacNAc4NAc (M01010)
* UDP-ManNAcA biosynthesis, UDP-GlcNAc => UDP-ManNAcA (M01014)
* CMP-8eLeg5Ac7Ac biosynthesis, UDP-GlcNAc => CMP-8eLeg5Ac7Ac (M01008)
* CMP-Leg5Ac7Ac biosynthesis, UDP-BacNAc4NAc => CMP-Leg5Ac7Ac (M01011)
* CMP-Leg5Ac7Ala biosynthesis, UDP-GlcNAc => CMP-Leg5Ac7Ala (M01012)
* UDP-L-Rha biosynthesis, UDP-Glc => UDP-L-Rha (M01021)
* dTDP-6-deoxy-L-Tal biosynthesis, Glc-1P => dTDP-6-deoxy-L-Tal (M01022)
* UDP-GlcA biosynthesis, myo-inositol => GlcA => UDP-GlcA (M00994)
* UDP-MurNAc biosynthesis, anhMurNAc => UDP-MurNAc (M00996)
* UDP-GalNAc biosynthesis, Fru-6P => UDP-GalNAc (M01002)
* UDP-Galf biosynthesis, UDP-Glc => UDP-Galf (M01004)
* GDP-D-Rha4NAc biosynthesis, GDP-Man => GDP-D-Rha4N => GDP-D-Rha4NAc (M01020)
* dTDP-Qui3NAc biosynthesis, Glc-1P => dTDP-Qui3NAc (M01024)
* dTDP-D-Fucf biosynthesis, Glc-1P => dTDP-D-Fucf (M01027)
* UDP-GlcNAc biosynthesis, GlcNAc => UDP-GlcNAc (M01003)
* GDP-Man biosynthesis, Man => GDP-Man (M01015)
* dTDP-D-Fuc4NAc biosynthesis, Glc-1P => dTDP-D-Fuc4NAc (M01025)
* GDP-L-Fuc biosynthesis, L-Fuc => GDP-L-Fuc (M01001)
* GDP-Man biosynthesis, Fru-6P => GDP-Man (M01000)
* GDP-D-Rha biosynthesis, GDP-Man => GDP-D-Rha (M01018)
* GDP-6-deoxy-Tal biosynthesis, GDP-Man => GDP-6-deoxy-Tal (M01019)
* UDP-XylNAc biosynthesis, UDP-GlcNAc => UDP-XylNAc (M01005)
* dTDP-Qui4NAc biosynthesis, Glc-1P => dTDP-Qui4NAc (M01026)
